DLST, dihydrolipoamide S-succinyltransferase (E2 component of 2-oxo-glutarate complex) (Homo sapiens)

Lipid-related gene in the LIPID MAPS Proteome Database (LMP001853). Gene ID 1743. UniProt P36957, B7Z6J1.

Synonyms: DLTS
Map Location: 14q24.3
EC Number: 2.3.1.61
Summary: This gene encodes a mitochondrial protein that belongs to the 2-oxoacid dehydrogenase family. This protein is one of the three components (the E2 component) of the 2-oxoglutarate dehydrogenase complex that catalyzes the overall conversion of 2-oxoglutarate to succinyl-CoA and CO(2). Alternatively spliced transcript variants have been found for this gene. [provided by RefSeq, Oct 2011]
Catalytic Activity: Succinyl-CoA + enzyme N(6)- (dihydrolipoyl)lysine = CoA + enzyme N(6)-(S- succinyldihydrolipoyl)lysine.
Cofactor: Name=(R)-lipoate; Xref=ChEBI
Function: The 2-oxoglutarate dehydrogenase complex catalyzes the overall conversion of 2-oxoglutarate to succinyl-CoA and CO(2). It contains multiple copies of 3 enzymatic components: 2-oxoglutarate dehydrogenase (E1), dihydrolipoamide succinyltransferase (E2) and lipoamide dehydrogenase (E3).
Pathway: Amino-acid degradation; L-lysine degradation via saccharopine pathway; glutaryl-CoA from L-lysine: step 6/6.
Similarity: Belongs to the 2-oxoacid dehydrogenase family.
Similarity: Contains 1 lipoyl-binding domain.
Subcellular Location: Mitochondrion.
Subunit: Forms a 24-polypeptide structural core with octahedral symmetry.
KEGG pathways: Carbon metabolism; Citrate cycle (TCA cycle)
GO function: dihydrolipoyllysine-residue succinyltransferase activity (IEA)
GO process: cellular metabolic process (TAS); cellular nitrogen compound metabolic process (TAS); generation of precursor metabolites and energy (TAS); L-lysine catabolic process to acetyl-CoA via saccharopine (IEA); lysine catabolic process (TAS); small molecule metabolic process (TAS); tricarboxylic acid cycle (TAS)
GO component: extracellular vesicular exosome (IDA); membrane (IDA); mitochondrial matrix (TAS); nucleus (IDA); oxoglutarate dehydrogenase complex (IEA)
Domains: 2-oxo acid dehydrogenase, lipoyl-binding site; 2-oxoacid dehydrogenase acyltransferase, catalytic domain; Biotin/lipoyl attachment; Chloramphenicol acetyltransferase-like domain; Dihydrolipoamide succinyltransferase; Single hybrid motif